Pathway: L-phenylalanine degradation
Organism: Burkholderia cenocepacia (strain ATCC BAA-245 / DSM 16553 / LMG 16656 / NCTC 13227 / J2315 / CF5610) (Burkholderia cepacia (strain J2315))

Class: Amino-acid degradation

Sub-pathway: acetoacetate and fumarate from L-phenylalanine
Step 4 of 6: Homogentisate 1,2-dioxygenase, gene hmgA (BceJ2315_31290), UniProt B4ECX5, EC 1.13.11.5
  homogentisate + O2 = 4-maleylacetoacetate + H(+) [RHEA:15449]
  Cofactors: Fe cation
  Evidence for the pathway: by sequence model
